Glycolysis in Sorangium cellulosum (strain So ce56) (Polyangium cellulosum (strain So ce56))

Class: Carbohydrate degradation

Sub-pathway: pyruvate from D-glyceraldehyde 3-phosphate
Step 4 of 5: Enolase, gene eno (sce7698), UniProt A9FA52, EC 4.2.1.11
  (2R)-2-phosphoglycerate = phosphoenolpyruvate + H2O [RHEA:10164]
  Cofactors: Mg(2+)
  Location: Cytoplasm. Secreted. Cell surface
  Evidence for the pathway: by sequence model
